Possible Homo sapiens genes, matched automatically to the figure's text: DHRS4, PNPLA4, LRAT, UGT2B7, RPE65
Possible Mus musculus genes, matched automatically to the figure's text: Dhrs4, Lrat, Rpe65

Caption: Gallus Gallus retinol metabolic pathway from KEGG. Differentially expressed genes in the E15.5 chicken ovary compared with E5.5 chicken ovary were identified. The colored boxes show differentially expressed genes in the process of retinol metabolism. The green box represents the upregulated genes. The blue box represents the downregulated genes. The black box represents genes that showed no change.
Paper: Comparative analysis of temporal gene expression patterns in the developing ovary of the embryonic chicken. Minli YU, et al. J Reprod Dev. 2015 Apr;61(2):123-133. PMC4410310, F3
Pathway figure: Gallus Gallus retinol metabolic pathway from KEGG
